Escherichia coli serotype O:52 O antigen biosynthesis (MetaCyc pathway; reactions matched in BKMS-react)

- UDP-N-acetylglucosamine-undecaprenyl-phosphate N-acetylglucosaminephosphotransferase (EC 2.7.8.33) [Escherichia coli K-12 wecA; Bacillus subtilis subsp. subtilis str. 168 tagO]: UDP-N-acetyl-alpha-D-glucosamine + ditrans,octacis-undecaprenyl phosphate = UMP + N-acetyl-alpha-D-glucosaminyl-diphospho-ditrans,octacis-undecaprenol
   note: natural substrates
   ids: KEGG R08856; MetaCyc GLCNACPTRANS-RXN; BRENDA BR49478
-  (EC 2.4.1): GDP-6-deoxy-alpha-D-manno-heptose + alpha-D-GlcNAc-PP-Und = beta-6DManHep-(1rarr3)-alpha-D-GlcNAc-PP-undecaprenol + GDP + H+
   note: natural substrates
   ids: MetaCyc RXN-22305
-  (EC 2.4.1): GDP-6-deoxy-alpha-D-manno-heptose + beta-D-Fucf-(1rarr3)-beta-6DManHep-(1rarr3)-alpha-D-GlcNAc-PP-undecaprenol = beta-6DManHep-(1rarr3)-beta-D-Fucf-(1rarr3)-beta-6DManHep-(1rarr3)-alpha-D-GlcNAc-PP-undecaprenol + GDP + H+
   note: natural substrates
   ids: MetaCyc RXN-22307
-  (EC 2.4.1): dTDP-beta-D-fucofuranose + beta-6DManHep-(1rarr3)-alpha-D-GlcNAc-PP-undecaprenol = beta-D-Fucf-(1rarr3)-beta-6DManHep-(1rarr3)-alpha-D-GlcNAc-PP-undecaprenol + dTDP + H+
   note: natural substrates
   ids: MetaCyc RXN-22306
-  (EC 2.4.1): dTDP-beta-D-fucofuranose + beta-6DManHep-(1rarr3)-beta-D-Fucf-(1rarr3)-beta-6DManHep-(1rarr3)-alpha-D-GlcNAc-PP-undecaprenol = beta-D-Fucf-(1rarr3)-beta-6DManHep-(1rarr3)-beta-D-Fucf-(1rarr3)-beta-6DManHep-(1rarr3)-alpha-D-GlcNAc-PP-undecaprenol + dTDP + H+
   note: natural substrates
   ids: MetaCyc RXN-22308
-  (EC 2.4.1): dTDP-beta-D-fucofuranose + [beta-D-Fucf-(1rarr3)-beta-6DManHep-(1rarr3)]n-alpha-D-GlcNAc-PP-undecaprenol = dTDP + alpha-D-Fucf-(1rarr3)-[beta-D-Fucf-(1rarr3)-beta-6DManHep-(1rarr3)]n-alpha-D-GlcNAc-PP-undecaprenol + H+
   note: natural substrates, polymer
   ids: MetaCyc RXN-22309
-  (EC 2.1.1): S-adenosyl-L-methionine + alpha-D-Fucf-(1rarr3)-[beta-D-Fucf-(1rarr3)-beta-6DManHep-(1rarr3)]n-alpha-D-GlcNAc-PP-undecaprenol = S-adenosyl-L-homocysteine + Escherichia coli serotype O:52 O antigen + H+
   note: natural substrates, polymer, protein
   ids: MetaCyc RXN-22310
-  (EC 7.5.2): Escherichia coli serotype O:52 O antigen + ATP + H2O = Escherichia coli serotype O:52 O antigen + ADP + phosphate + H+
   note: natural substrates, protein
   ids: MetaCyc RXN-22311
Gene names in square brackets are Swiss-Prot proteins with that EC number.